SUMO conjugating enzyme: a vital player of SUMO pathway in plants
SUMO conjugating enzyme: a vital player of SUMO pathway in plants. Shantwana Ghimire, et al. Physiol Mol Biol Plants. 2021 Oct;27(10):2421-2431. PMC8526628, F2

SCE/Ubc9 in DNA damage response and post replication repair (Gill ; Matunis )
